Kinase: Prkg2 (protein kinase cGMP-dependent 2)
Organism: Rattus norvegicus
Source: PhosphoSitePlus kinase-substrate dataset
Notation: residue and position, then seven residues on each side, with modifiable residues in lower case

Substrates (3):
- Plcb3 (phospholipase C beta 3): S1105 LDRKRNNsISEAKTR in PLC-beta_C (in vivo and in vitro); S26 VETLRRGsKFIKWDE in PH_14 (in vivo and in vitro)
- Prkg2 (protein kinase cGMP-dependent 2): S110 LDVHRKTsGLVsLHs (in vitro); S445 KEKVARFsSTSPFQN (in vitro); S114 RKTsGLVsLHsRRGA (in vitro)
- Star (steroidogenic acute regulatory protein): S99 QEGWKKEsQQENGDE in START (in vitro, human kinase); S55 MGQVRRRssLLGSQL (in vitro, human kinase); S56 GQVRRRssLLGSQLE (in vitro, human kinase)
